Organism: Homo sapiens
EC: 1.2.1.47, 1.2.1.3, 1.2.1.46, 1.2.1.19
Location: Cytoplasm
General function: Involved in oxidoreductase activity
Specific function: Converts gamma-trimethylaminobutyraldehyde into gamma-butyrobetaine. Catalyzes the irreversible oxidation of a broad range of aldehydes to the corresponding acids in an NAD-dependent reaction.
Domains: Aldedh (PF00171)

## Reactions
An aldehyde + NAD+Water = a carboxylate + NADH (experimental data)
Aldehyde + NAD+Water = Fatty acid + NADH+Hydrogen Ion (experimental data; R00631)
reaction R00710 (experimental data)
reaction R00904 (experimental data)
reaction R01752 (experimental data)
reaction R01986 (experimental data)
reaction R02549 (experimental data)
reaction R02678 (experimental data)
reaction R02940 (experimental data)
reaction R02957 (experimental data)
reaction R03283 (experimental data)
reaction R03869 (experimental data)
reaction R04065 (experimental data)
reaction R04506 (experimental data)
reaction R04903 (experimental data)
reaction R05050 (experimental data)

## Pathways
Arginine and proline metabolism (map00330); Ascorbate and aldarate metabolism (map00053); beta-Alanine metabolism (map00410); carnitine biosynthesis; Carnitine Synthesis (SMP00465); fatty acid metabolism; Glycerolipid metabolism (map00561); Glycolysis / Gluconeogenesis (map00010); Histidine metabolism (map00340); Lysine degradation (map00310); Propanoate metabolism (map00640); Pyruvate metabolism (map00620); Tryptophan metabolism (map00380); Valine, leucine and isoleucine degradation (map00280)

## Associated metabolites
gamma-Aminobutyric acid; 4-Aminobutyraldehyde; 4-Trimethylammoniobutanoic acid; 4-Trimethylammoniobutanal; NAD; NADH; Acetic acid; beta-Alanine; Glyceric acid; Indoleacetic acid; Methylmalonic acid; NADP; NADPH; 5-Hydroxyindoleacetic acid; Acetaldehyde; Indoleacetaldehyde; Imidazoleacetic acid; Water; (S)-Methylmalonic acid semialdehyde; Perillyl aldehyde; 4-Acetamidobutanoic acid; Imidazole-4-acetaldehyde; 5-Hydroxyindoleacetaldehyde; N4-Acetylaminobutanal; Perillic acid; D-Glucurono-6,3-lactone; 2-Propyn-1-al; Propynoic acid; 3-Butyn-1-al; 3a,7a-Dihydroxy-5b-cholestan-26-al; Spermine; Spermidine; Norspermidine; N1-Acetylspermine; Putrescine; Hydrogen Ion; 3-Aminopropionaldehyde; Glyceraldehyde; Glucaric acid

## Gene Ontology
Biological process: liver development; carnitine biosynthetic process; hormone metabolic process; neurotransmitter biosynthetic process; cellular aldehyde metabolic process; kidney development
Cellular component: plasma membrane; mitochondrion; cytosol
Function: catalytic activity; oxidoreductase activity
Molecular function: 3-chloroallyl aldehyde dehydrogenase activity; aminobutyraldehyde dehydrogenase activity; amine binding; 4-trimethylammoniobutyraldehyde dehydrogenase activity; 1-pyrroline dehydrogenase activity; NAD binding
Process: oxidation reduction; metabolic process

## References
PMID 14702039, PMID 16710414, PMID 19608861, PMID 8786138, PMID 10702312, PMID 8645224, PMID 8269919, PMID 2925663

Protein: 4-trimethylaminobutyraldehyde dehydrogenase (gene ALDH9A1, UniProt P49189, HMDBP00291, locus 1q23.1); also called Aldehyde dehydrogenase E3 isozyme, Aldehyde dehydrogenase family 9 member A1, Gamma-aminobutyraldehyde dehydrogenase, R-aminobutyraldehyde dehydrogenase, TMABADH